Causal activity model. Organism: Schizosaccharomyces pombe.

1. activity of mgr2 (part of TIM23 mitochondrial import inner membrane translocase complex) [no data found: GO_REF:0000015]
   occurs in: mitochondrial inner membrane [GO_REF:0000111]
   part of: TOM-TIM23-SORT-mediated protein insertion into the mitochondrial inner membrane [GO_REF:0000111]
   is constitutively upstream of step 10 (tim23 membrane insertase activity) [no data found: GO_REF:0000015]; step 2 (tim21 activity) [no data found: GO_REF:0000015]
2. activity of tim21 (part of TIM23 mitochondrial import inner membrane translocase complex) [no data found: GO_REF:0000015]
   occurs in: mitochondrial inner membrane [GO_REF:0000111]
   part of: TOM-TIM23-SORT-mediated protein insertion into the mitochondrial inner membrane [GO_REF:0000111]
   directly positively regulates (+) step 3 (tim17 activity) [no data found: GO_REF:0000015]; step 10 (tim23 membrane insertase activity) [no data found: GO_REF:0000015]
3. activity of tim17 (part of TIM23 mitochondrial import inner membrane translocase complex) [no data found: GO_REF:0000015]
   occurs in: mitochondrial inner membrane [GO_REF:0000111]
   part of: TOM-TIM23-SORT-mediated protein insertion into the mitochondrial inner membrane [GO_REF:0000111]
   is constitutively upstream of step 10 (tim23 membrane insertase activity)
4. activity of tom5 (part of TOM complex) [no data found: GO_REF:0000015]
   occurs in: mitochondrial outer membrane [GO_REF:0000111]
   part of: TOM-TIM23-SORT-mediated protein insertion into the mitochondrial inner membrane [GO_REF:0000111]
   is constitutively upstream of step 8 (tom22 signal sequence receptor activity)
5. activity of tom6 (part of TOM complex) [no data found: GO_REF:0000015]
   occurs in: mitochondrial outer membrane [GO_REF:0000111]
   part of: TOM-TIM23-SORT-mediated protein insertion into the mitochondrial inner membrane [GO_REF:0000111]
   is constitutively upstream of step 11 (tom40 transmembrane protein transporter activity) [no data found: GO_REF:0000015]
6. activity of tom7 (part of TOM complex) [no data found: GO_REF:0000015]
   occurs in: mitochondrial outer membrane [GO_REF:0000033]
   part of: TOM-TIM23-SORT-mediated protein insertion into the mitochondrial inner membrane [GO_REF:0000111]
   is constitutively upstream of step 11 (tom40 transmembrane protein transporter activity)
7. signal sequence receptor activity, enabled by tom20 (part of TOM complex) [biological aspect of ancestor: GO_REF:0000033]
   occurs in: mitochondrial outer membrane [GO_REF:0000111]
   part of: TOM-TIM23-SORT-mediated protein insertion into the mitochondrial inner membrane [GO_REF:0000111]
   provides input for step 8 (tom22 signal sequence receptor activity) [biological aspect of ancestor: GO_REF:0000033]
8. signal sequence receptor activity, enabled by tom22 (part of TOM complex) [sequence orthology: GO_REF:0000024, PMID  11212341]
   occurs in: mitochondrial outer membrane [GO_REF:0000002]
   part of: TOM-TIM23-SORT-mediated protein insertion into the mitochondrial inner membrane [GO_REF:0000111]
   provides input for step 11 (tom40 transmembrane protein transporter activity); step 9 (tim50 signal sequence receptor activity)
9. signal sequence receptor activity, enabled by tim50 (part of TIM23 mitochondrial import inner membrane translocase complex) [sequence orthology: GO_REF:0000024]
   occurs in: mitochondrial inner membrane [GO_REF:0000111]
   part of: TOM-TIM23-SORT-mediated protein insertion into the mitochondrial inner membrane [GO_REF:0000111]
   provides input for step 10 (tim23 membrane insertase activity) [sequence orthology: GO_REF:0000024]
10. membrane insertase activity, enabled by tim23 (part of TIM23 mitochondrial import inner membrane translocase complex) [sequence orthology: GO_REF:0000024]
   occurs in: mitochondrial inner membrane [GO_REF:0000111]
   part of: TOM-TIM23-SORT-mediated protein insertion into the mitochondrial inner membrane [GO_REF:0000111]
11. transmembrane protein transporter activity, enabled by tom40 (part of TOM complex) [biological aspect of ancestor, evidence: GO_REF:0000002, GO_REF:0000033]
   occurs in: mitochondrial outer membrane [GO_REF:0000002]
   part of: TOM-TIM23-SORT-mediated protein insertion into the mitochondrial inner membrane [GO_REF:0000111]

Gene products: mgr2, tim17, tim21, tim23, tim50, tom20, tom22, tom40, tom5, tom6, tom7

Model: TOM-TIM23-SORT-mediated protein insertion into the mitochondrial inner membrane (GO:7770060)